Pathway: glycine biosynthesis
Organism: Mus musculus (Mouse)

Class: Amino-acid biosynthesis

Member: 2-Hydroxyacid oxidase 1, gene Hao1, UniProt Q9WU19, EC 1.1.3.15, 1.2.3.5
  a (2S)-2-hydroxycarboxylate + O2 => a 2-oxocarboxylate + H2O2 [RHEA:16789] PMID:9891009
  glycolate + O2 => glyoxylate + H2O2 [RHEA:25311] PMID:9891009
  glyoxylate + O2 + H2O => oxalate + H2O2 + H(+) [RHEA:14837]
  2-hydroxyhexadecanoate + O2 => 2-oxohexadecanoate + H2O2 [RHEA:67944]
  2-hydroxyoctanoate + O2 => 2-oxooctanoate + H2O2 [RHEA:67940]
  Cofactors: FMN
  Location: Peroxisome matrix
  Function: Broad substrate specificity (S)-2-hydroxy-acid oxidase that preferentially oxidizes glycolate (PubMed:9891009). The glyoxylate produced by the oxidation of glycolate can then be utilized by alanine-glyoxylate aminotransferase for the peroxisomal synthesis of glycine; this pathway appears to be an important step for the detoxification of glyoxylate which, if allowed to accumulate, may be metabolized to oxalate with formation of kidney stones (By similarity). Can also catalyze the oxidation glyoxylate, and long chain hydroxyacids such as 2-hydroxyhexadecanoate and 2-hydroxyoctanoate (By similarity). Active in vitro with the artificial electron acceptor 2,6-dichlorophenolindophenol (DCIP), but O2 is believed to be the physiological electron acceptor, leading to the production of H2O2 (PubMed:9891009).
  Evidence for the pathway: by similarity
